ZTA1 (SGD:S000000250)
Organism: Saccharomyces cerevisiae S288C
Type: Gene Ontology causal activity model

Annotated activities:
- ZTA1 has 2-alkenal reductase [NAD(P)H] activity [direct assay: PMID 21276778]
- ZTA1 has mRNA 3'-UTR AU-rich region binding [direct assay: PMID 17497241]
- ZTA1 acts in cellular response to oxidative stress [mutant phenotype: PMID 17497241]
- ZTA1 has quinone reductase (NADPH) activity [direct assay: PMID 17497241]
Other statements:
- ZTA1 (located in cytoplasm) [high throughput direct assay: PMID 14562095]
- ZTA1 (located in nucleus) [high throughput direct assay: PMID 14562095]